Regulon: AAur_0050 regulon
Organism: Kocuria rhizophila DC2201
Source: RegPrecise 3
Regulator type: Transcription factor
Size: 4 genes in 1 operons
Method: comparative genomics reconstruction; positions are relative to the first gene's start codon
Regulator family: GntR/Others
Regulator locus tag: KRH_21150
Regulog: AAur_0050 - Micrococcineae

Regulated operons:
- COG1540-alhB-alhC-AAur_0050. Site: GATTGTTGAACAATT at -67 (score 5.5). Genes: COG1540 (KRH_21120): Uncharacterized proteins, homologs of lactam utilization protein B; alhB (KRH_21130): Putative allophanate hydrolase 2, subunit 1 (EC 3.5.1.54); alhC (KRH_21140): Urea carboxylase (EC 6.3.4.6); AAur_0050 (KRH_21150): Transcriptional regulator, GntR family.
